Biological Products
Clarias gariepinus, Comparative Toxicogenomics Database, MeSH D001688

Interactions in context:
- Biological Products inhibits the reaction [Chlorpyrifos results in decreased activity of CAT protein] (PMID 32500495)
- Biological Products inhibits the reaction [Chlorpyrifos results in increased expression of CYP1A mRNA] (PMID 32500495)

Effects on cell and tissue processes:
- Biological Products inhibits the reaction [Chlorpyrifos results in decreased cholesterol homeostasis], in Serum (PMID 32500495)
- Biological Products inhibits the reaction [[Chlorpyrifos results in decreased cholesterol homeostasis] which results in increased abundance of Cholesterol], in Serum (PMID 32500495)
- Biological Products inhibits the reaction [Chlorpyrifos results in decreased creatinine metabolic process], in Serum (PMID 32500495)
- Biological Products inhibits the reaction [[Chlorpyrifos results in decreased creatinine metabolic process] which results in increased abundance of Creatinine], in Serum (PMID 32500495)
- Biological Products inhibits the reaction [Chlorpyrifos results in decreased erythrocyte homeostasis], in Blood (PMID 32500495)
- Biological Products inhibits the reaction [Chlorpyrifos results in decreased glucose homeostasis], in Serum (PMID 32500495)
- Biological Products inhibits the reaction [[Chlorpyrifos results in decreased glucose homeostasis] which results in increased abundance of Blood Glucose], in Serum (PMID 32500495)
- [Biological Products co-treated with Chlorpyrifos] results in increased glutathione metabolic process, in Intestines (PMID 32500495)
- [[Biological Products co-treated with Chlorpyrifos] results in increased glutathione metabolic process] which results in decreased abundance of Glutathione, in Intestines (PMID 32500495)
- Biological Products inhibits the reaction [Chlorpyrifos results in increased glutathione metabolic process], in Liver (PMID 32500495)
- Biological Products inhibits the reaction [Chlorpyrifos results in increased glutathione metabolic process], in Gills (PMID 32500495)
- Biological Products inhibits the reaction [Chlorpyrifos results in increased glutathione metabolic process], in Brain (PMID 32500495)
- Biological Products inhibits the reaction [Chlorpyrifos results in increased glutathione metabolic process], in Intestines (PMID 32500495)
- Biological Products inhibits the reaction [[Chlorpyrifos results in increased glutathione metabolic process] which results in decreased abundance of Glutathione], in Liver (PMID 32500495)
- Biological Products inhibits the reaction [[Chlorpyrifos results in increased glutathione metabolic process] which results in decreased abundance of Glutathione], in Gills (PMID 32500495)
- Biological Products inhibits the reaction [[Chlorpyrifos results in increased glutathione metabolic process] which results in decreased abundance of Glutathione], in Brain (PMID 32500495)
- Biological Products inhibits the reaction [[Chlorpyrifos results in increased glutathione metabolic process] which results in decreased abundance of Glutathione], in Intestines (PMID 32500495)
- Biological Products inhibits the reaction [Chlorpyrifos affects hemoglobin metabolic process], in Blood (PMID 32500495)
- Biological Products inhibits the reaction [Chlorpyrifos results in decreased high-density lipoprotein particle assembly], in Serum (PMID 32500495)
- [Biological Products co-treated with beta-Glucans co-treated with Chlorpyrifos] results in increased lipid oxidation, in Intestines (PMID 32500495)
- [Biological Products co-treated with beta-Glucans co-treated with Chlorpyrifos] results in increased lipid oxidation, in Brain (PMID 32500495)
- [Biological Products co-treated with beta-Glucans co-treated with Chlorpyrifos] results in increased lipid oxidation, in Gills (PMID 32500495)
- [[Biological Products co-treated with beta-Glucans co-treated with Chlorpyrifos] results in increased lipid oxidation] which results in increased abundance of Malondialdehyde, in Intestines (PMID 32500495)
- [[Biological Products co-treated with beta-Glucans co-treated with Chlorpyrifos] results in increased lipid oxidation] which results in increased abundance of Malondialdehyde, in Brain (PMID 32500495)
- [[Biological Products co-treated with beta-Glucans co-treated with Chlorpyrifos] results in increased lipid oxidation] which results in increased abundance of Malondialdehyde, in Gills (PMID 32500495)
- [Biological Products co-treated with Chlorpyrifos] results in decreased lipid oxidation, in Gills (PMID 32500495)
- [[Biological Products co-treated with Chlorpyrifos] results in decreased lipid oxidation] which results in decreased abundance of Malondialdehyde, in Gills (PMID 32500495)
- [Biological Products co-treated with Chlorpyrifos] results in increased lipid oxidation, in Intestines (PMID 32500495)
- [Biological Products co-treated with Chlorpyrifos] results in increased lipid oxidation, in Brain (PMID 32500495)
- [[Biological Products co-treated with Chlorpyrifos] results in increased lipid oxidation] which results in increased abundance of Malondialdehyde, in Intestines (PMID 32500495)
- [[Biological Products co-treated with Chlorpyrifos] results in increased lipid oxidation] which results in increased abundance of Malondialdehyde, in Brain (PMID 32500495)
- Biological Products inhibits the reaction [Chlorpyrifos results in increased lipid oxidation], in Liver (PMID 32500495)
- Biological Products inhibits the reaction [Chlorpyrifos results in increased lipid oxidation], in Gills (PMID 32500495)
- Biological Products inhibits the reaction [Chlorpyrifos results in increased lipid oxidation], in Brain (PMID 32500495)
- Biological Products inhibits the reaction [Chlorpyrifos results in increased lipid oxidation], in Intestines (PMID 32500495)
- Biological Products inhibits the reaction [[Chlorpyrifos results in increased lipid oxidation] which results in increased abundance of Malondialdehyde], in Liver (PMID 32500495)
- Biological Products inhibits the reaction [[Chlorpyrifos results in increased lipid oxidation] which results in increased abundance of Malondialdehyde], in Gills (PMID 32500495)
- Biological Products inhibits the reaction [[Chlorpyrifos results in increased lipid oxidation] which results in increased abundance of Malondialdehyde], in Brain (PMID 32500495)
- Biological Products inhibits the reaction [[Chlorpyrifos results in increased lipid oxidation] which results in increased abundance of Malondialdehyde], in Intestines (PMID 32500495)
- Biological Products inhibits the reaction [Chlorpyrifos results in decreased lymphocyte homeostasis], in Blood (PMID 32500495)
- Biological Products inhibits the reaction [Chlorpyrifos results in decreased monocyte homeostasis], in Blood (PMID 32500495)
- Biological Products inhibits the reaction [Chlorpyrifos results in increased negative regulation of feeding behavior] (PMID 32500495)
- [Biological Products co-treated with Chlorpyrifos] results in increased negative regulation of glutathione peroxidase activity, in Intestines (PMID 32500495)
- Biological Products inhibits the reaction [Chlorpyrifos results in increased negative regulation of glutathione peroxidase activity], in Liver (PMID 32500495)
- Biological Products inhibits the reaction [Chlorpyrifos results in increased negative regulation of glutathione peroxidase activity], in Gills (PMID 32500495)
- Biological Products inhibits the reaction [Chlorpyrifos results in increased negative regulation of glutathione peroxidase activity], in Brain (PMID 32500495)
- Biological Products inhibits the reaction [Chlorpyrifos results in increased negative regulation of multicellular organism growth], in Body Regions (PMID 32500495)
- Biological Products inhibits the reaction [Chlorpyrifos results in increased negative regulation of phagocytosis], in Blood Cells (PMID 32500495)
- Biological Products inhibits the reaction [Chlorpyrifos results in increased negative regulation of protein secretion], in Serum (PMID 32500495)
- Biological Products inhibits the reaction [Chlorpyrifos results in decreased neutrophil homeostasis], in Blood (PMID 32500495)
- [Biological Products co-treated with beta-Glucans co-treated with Chlorpyrifos] results in increased positive regulation of glutathione peroxidase activity, in Intestines (PMID 32500495)
- Biological Products inhibits the reaction [Chlorpyrifos results in decreased triglyceride homeostasis], in Serum (PMID 32500495)
- Biological Products inhibits the reaction [[Chlorpyrifos results in decreased triglyceride homeostasis] which results in increased abundance of Triglycerides], in Serum (PMID 32500495)
- Biological Products inhibits the reaction [Chlorpyrifos results in decreased urate metabolic process], in Serum (PMID 32500495)
- Biological Products inhibits the reaction [[Chlorpyrifos results in decreased urate metabolic process] which results in increased abundance of Urea], in Serum (PMID 32500495)
- Biological Products inhibits the reaction [Chlorpyrifos results in increased very-low-density lipoprotein particle assembly], in Serum (PMID 32500495)
